2,2',3-trihydroxybiphenyl dioxygenase
KEGG ortholog K15749
Symbol: dbfB
EC: 1.13.11.-

Reactions catalysed:
* 2,2',3-Trihydroxybiphenyl + Oxygen <=> 2-Hydroxy-6-oxo-6-(2-hydroxyphenyl)-hexa-2,4-dienoate (R05411)
* 2,2',3-Trihydroxydiphenylether + Oxygen <=> 2-Hydroxy-6-oxo-6-(2-hydroxyphenoxy)-hexa-2,4-dienoate (R05413)

Pathways:
* Dioxin degradation (map00621)
* Metabolic pathways (map01100)
* Microbial metabolism in diverse environments (map01120)
* Degradation of aromatic compounds (map01220)

Cross-references:
* GO: 0018556

References:
* Happe B et al. Characterization of 2,2',3-trihydroxybiphenyl dioxygenase, an extradiol dioxygenase from the dibenzofuran- and dibenzo-p-dioxin-degrading bacterium Sphingomonas sp. strain RW1. J Bacteriol 175:7313-20 (1993) PMID:8226678
